DSTN (Homo sapiens): relations recorded in PhosphoSitePlus

DSTN has its phosphorylation controlled by LIMK1 [PMID 7615564, 11171090, 11294912, 17081983, 18578522, 19362540 and 24 more]; LIMK2 [PMID 7615564, 11171090, 11294912, 17081983, 18578522, 19362540 and 24 more].